(S)-cis-N-Methylstylopine
KEGG compound C06163

Properties
  Formula: C20H20NO4
  Exact mass: 338.1392
  Mol weight: 338.38

Reactions
  Stylopine + S-Adenosyl-L-methionine <=> (S)-cis-N-Methylstylopine + S-Adenosyl-L-homocysteine (R04691, EC 2.1.1.122)
  (S)-cis-N-Methylstylopine + [Reduced NADPH---hemoprotein reductase] + Oxygen <=> Protopine + [Oxidized NADPH---hemoprotein reductase] + H2O (R04700, EC 1.14.14.97)

Pathways
  Isoquinoline alkaloid biosynthesis (map00950)
  Metabolic pathways (map01100)
  Biosynthesis of secondary metabolites (map01110)

Modules
  Sanguinarine biosynthesis, (S)-reticuline => sanguinarine (M00945)

Classification
  Phytochemical compounds > Alkaloids > Alkaloids derived from tyrosine > Isoquinoline alkaloids

Cross-references
  PubChem: 8419
  ChEBI: 444
  KNApSAcK: C00026083 C00026110
  PDB-CCD: SYT[PDBj]
  NIKKAJI: J1.767.334C
